Pathway figure: Sex-specific lipid dysregulation in the Abca7 knockout mouse brain
Paper: Sex-specific lipid dysregulation in the Abca7 knockout mouse brain. YuHong Fu, et al. Brain Commun. 2022;4(3):fcac120. PMC9127619, F2

Caption: The lipids that were altered in the Abca7 knockout mouse brain and affected cellular pathways. Sixty-one lipid subclasses were identified in the mouse brain and those that were altered in the male and female Abca7 KO mice are shown. Up arrow indicates increased levels in the KO compared with WT mice. Down arrow indicates decreased levels in the KO compared with WT mice. Brown text indicates lipids altered in the cell signalling pathway. Blue text indicates lipids altered in sterol metabolism pathway. Green text indicates lipids altered in mitochondrial function pathway. Purple text indicates lipids altered in the neuroprotection pathway.
